A tailoring enzyme of natural product biosynthesis.

Organism: Streptomyces melanosporofaciens
Cluster: cyclooctatin (MIBiG BGC0000677)
Cofactors: Heme, Fe

Reaction 1: hydroxylation
  CC(C)[C@@H]1CC[C@@]2(C)C[C@@H]3[C@H]([C@@H](O)C[C@@H]3C)[C@](C)(O)CC=C12 => CC(C)[C@@H]1CC[C@@]2(C)C[C@H]3[C@@H](CO)C[C@H](O)[C@@H]3[C@](C)(O)CC=C12
  reaction SMARTS: [#6:1]-[#6:2](\[#6@:4]1-[#6:22]2-[#6@@:7](-[#6:9]/[#6@:10]3-[#6@@:15](/[#6:16])-[#6:14]-[#6@:12](\[#8:13])-[#6@@:11]\3-[#6@@:17](-[#6:20]-[#6:21]=2)(-[#8:19])/[#6:18])(\[#6:8])-[#6:6]-[#6:5]-1)-[#6:3]>>[#6:3]-[#6:2](\[#6@:4]1-[#6:22]2-[#6@@:7](-[#6:9]/[#6@@:10]3\[#6@@:11](-[#6@@:17](-[#6:20]-[#6:21]=2)(-[#8:19])/[#6:18])-[#6@@:12](\[#8:13])-[#6:14]-[#6@@:15]-3/[#6:16]-[#8])(\[#6:8])-[#6:6]-[#6:5]-1)-[#6:1]
  Rhea 56824, EC 1.14.99.62
  evidence: Heterologous expression, Knock-out studies; doi:10.1016/j.chembiol.2009.06.007

References: doi:10.1016/j.chembiol.2009.06.007

The enzyme is CotB4, Cytochrome P450 (MITE MITE0000062; uniprot C9K1X7, genpept BAI44340.1).